# Cytidine monophosphate-N-acetylneuraminic acid hydroxylase (gene CMAH, UniProt Q8MJC8, HMDBP14342); also called CMP-N-acetylneuraminic acid hydroxylase, CMP-N-acetylneuraminate monooxygenase, CMP-Neu5Ac hydroxylase, CMP-NeuAc hydroxylase

Organism: Gorilla gorilla gorilla
EC: 1.14.18.2
Specific function: Sialic acids are components of carbohydrate chains of glycoconjugates and are involved in cell-cell recognition and cell-pathogen interactions. Catalyzes the conversion of CMP-N-acetylneuraminic acid (CMP-Neu5Ac) into its hydroxylated derivative CMP-N-glycolylneuraminic acid (CMP-Neu5Gc), a sialic acid abundantly expressed at the surface of many cells.
Domains: Rieske (PF00355)

## Pathways
N-acetylneuraminate metabolism

## Gene Ontology
Biological process: N-acetylneuraminate metabolic process
Cellular component: cytoplasm
Molecular function: 2 iron, 2 sulfur cluster binding; metal ion binding; CMP-N-acetylneuraminate monooxygenase activity

## References
PMID 12192086, PMID 11948213